C1b-C1x:O2b+*-*+C1z:C2b-C1y; C1b-C1y:*-C1y:C1b+C2b-C1x+C1x; C2b-C1x:*-*:C1b+C2c-C1y+C1z; C2b-C1y:*-C1y:C1b+C2c-C1x+C1z; C2b-C2y:*-C1z:C1b+C2c-C1x+C2y; C2c-C1z:*-C1x:C1a+C1a+C2b-C1a+C1a+C1x; C2c-C1z:*-C2y:C1a+C1b+C2b-C1a+C1x+C1y
KEGG reaction class RC03100 (atom-type changes at the reaction centre, the different atoms and the matched atoms)

[Substrate-product pairs]
trans,trans-Farnesyl diphosphate / Delta6-Protoilludene

[Reactions]
trans,trans-Farnesyl diphosphate <=> Delta6-Protoilludene + Diphosphate (R10271)
